cetrorelix
Homo sapiens, Comparative Toxicogenomics Database, MeSH C062876

Cetrorelix results in decreased expression of mRNA:
- CLCF1, CXCL12, IGF1, IL6, TGFB1, TNFSF13, VEGFA (PMID 21062912)

Cetrorelix results in decreased expression of protein:
- BCL2, BCL2L1 (PMID 21062912)
- FSHB, LHB (PMID 10077358)

Cetrorelix results in decreased phosphorylation of protein:
- MAPK1, MAPK3, STAT3 (PMID 21062912)

Cetrorelix results in increased expression of protein:
- CDKN1A, TP53 (PMID 21062912)

Cetrorelix results in decreased activity of protein:
- ABCB11 (PMID 23956101)

Cetrorelix results in increased activity of protein:
- CASP3 (PMID 21062912)

Interactions in context:
- [cetrorelix co-treated with testosterone enanthate co-treated with Desogestrel] results in decreased expression of APOE mRNA (PMID 18160741)
- [cetrorelix co-treated with testosterone enanthate] results in decreased expression of APOE mRNA (PMID 18160741)
- [cetrorelix co-treated with testosterone enanthate co-treated with Desogestrel] results in decreased expression of CCN5 mRNA (PMID 18160741)
- [cetrorelix co-treated with testosterone enanthate] results in decreased expression of CCN5 mRNA (PMID 18160741)
- [cetrorelix co-treated with testosterone enanthate] results in decreased expression of CHGA mRNA (PMID 18160741)
- [cetrorelix co-treated with testosterone enanthate co-treated with Desogestrel] results in increased expression of CST9L mRNA (PMID 18160741)
- [cetrorelix co-treated with testosterone enanthate] results in increased expression of CST9L mRNA (PMID 18160741)
- [cetrorelix co-treated with testosterone enanthate] results in decreased expression of CYB5A mRNA (PMID 18160741)
- [cetrorelix co-treated with testosterone enanthate co-treated with Desogestrel] results in decreased expression of CYP11A1 mRNA (PMID 18160741)
- [cetrorelix co-treated with testosterone enanthate] results in decreased expression of CYP11A1 mRNA (PMID 18160741)
- [cetrorelix co-treated with testosterone enanthate co-treated with Desogestrel] results in decreased expression of CYP17A1 mRNA (PMID 18160741)
- [cetrorelix co-treated with testosterone enanthate] results in decreased expression of CYP17A1 mRNA (PMID 18160741)
- [cetrorelix co-treated with testosterone enanthate co-treated with Desogestrel] results in increased expression of DDR1 mRNA (PMID 18160741)
- [cetrorelix co-treated with testosterone enanthate] results in increased expression of DDR1 mRNA (PMID 18160741)
- [cetrorelix co-treated with testosterone enanthate co-treated with Desogestrel] results in decreased expression of DHCR24 mRNA (PMID 18160741)
- [cetrorelix co-treated with testosterone enanthate] results in decreased expression of DHCR24 mRNA (PMID 18160741)
- [cetrorelix co-treated with testosterone enanthate co-treated with Desogestrel] results in decreased expression of DPEP3 mRNA (PMID 18160741)
- [cetrorelix co-treated with testosterone enanthate] results in decreased expression of DPEP3 mRNA (PMID 18160741)
- [cetrorelix co-treated with testosterone enanthate] results in decreased expression of GSTA2 mRNA (PMID 18160741)
- [cetrorelix co-treated with testosterone enanthate co-treated with Desogestrel] results in decreased expression of HMGCS2 mRNA (PMID 18160741)
- [cetrorelix co-treated with testosterone enanthate] results in decreased expression of HMGCS2 mRNA (PMID 18160741)
- [cetrorelix co-treated with testosterone enanthate] results in decreased expression of HSD17B6 mRNA (PMID 18160741)
- [cetrorelix co-treated with testosterone enanthate co-treated with Desogestrel] results in decreased expression of INSL3 mRNA (PMID 18160741)
- [cetrorelix co-treated with testosterone enanthate] results in decreased expression of INSL3 mRNA (PMID 18160741)
- [cetrorelix co-treated with testosterone enanthate] results in decreased expression of MSMO1 mRNA (PMID 18160741)
- [cetrorelix co-treated with testosterone enanthate co-treated with Desogestrel] results in decreased expression of PAPSS2 mRNA (PMID 18160741)
- [cetrorelix co-treated with testosterone enanthate] results in decreased expression of PAPSS2 mRNA (PMID 18160741)
- [cetrorelix co-treated with testosterone enanthate co-treated with Desogestrel] results in decreased expression of PGRMC1 mRNA (PMID 18160741)
- [cetrorelix co-treated with testosterone enanthate] results in decreased expression of PGRMC1 mRNA (PMID 18160741)
- [cetrorelix co-treated with testosterone enanthate co-treated with Desogestrel] results in decreased expression of PROK1 mRNA (PMID 18160741)
- [cetrorelix co-treated with testosterone enanthate] results in decreased expression of PROK1 mRNA (PMID 18160741)
- [cetrorelix co-treated with testosterone enanthate] results in decreased expression of PRPS2 mRNA (PMID 18160741)
- cetrorelix results in decreased phosphorylation of and results in decreased activity of RELA protein (PMID 21062912)
- [cetrorelix co-treated with testosterone enanthate co-treated with Desogestrel] results in decreased expression of RHOB mRNA (PMID 18160741)
- [cetrorelix co-treated with testosterone enanthate] results in decreased expression of RHOB mRNA (PMID 18160741)
- [cetrorelix co-treated with testosterone enanthate] results in decreased expression of STAR mRNA (PMID 18160741)
- [cetrorelix co-treated with testosterone enanthate co-treated with Desogestrel] results in decreased expression of SYCP1 mRNA (PMID 18160741)
- [cetrorelix co-treated with testosterone enanthate] results in decreased expression of SYCP1 mRNA (PMID 18160741)
- [cetrorelix co-treated with testosterone enanthate co-treated with Desogestrel] results in decreased expression of TAF4B mRNA (PMID 18160741)
- [cetrorelix co-treated with testosterone enanthate] results in decreased expression of TAF4B mRNA (PMID 18160741)
- [cetrorelix co-treated with testosterone enanthate co-treated with Desogestrel] results in decreased expression of TEX19 mRNA (PMID 18160741)
- [cetrorelix co-treated with testosterone enanthate] results in decreased expression of TEX19 mRNA (PMID 18160741)

Effects on cell and tissue processes:
- [cetrorelix co-treated with testosterone enanthate co-treated with Desogestrel] results in decreased spermatogenesis, in Semen (PMID 18160741)
- [cetrorelix co-treated with testosterone enanthate] results in decreased spermatogenesis, in Semen (PMID 18160741)
